RAB26 (Homo sapiens): relations recorded in Comparative Toxicogenomics Database
Pathway Commons computed the links between genes from records about chemicals. Many just mean that two genes share a chemical or a treatment in the cited papers.

RAB26 has its expression controlled by TGFB1 [PMID 30165855].
RAB26 is affected by 1-nitropyrene [PMID 19041380]; 17beta-estradiol [PMID 19619570, 30165855, 31614463]; 2,3,7,8-tetrachlorodibenzodioxine [PMID 19619570, 32109520]; N(alpha)-methyl-L-tryptophan [PMID 31054353]; N-Nitrosopyrrolidine [PMID 32234424]; Resveratrol [PMID 23557933]; Vitamin E [PMID 19244175]; aflatoxin B1 [PMID 20106945, 27153756]; aristolochic acid A [PMID 33212167]; atrazine [PMID 22378314]; benzo[a]pyrene [PMID 32234424]; cadmium dichloride [PMID 25596134]; carbamazepine [PMID 25979313]; chloroacetaldehyde [PMID 25596134]; cidofovir anhydrous [PMID 25596134]; cisplatin [PMID 27392435]; clodronic acid [PMID 25596134]; cobalt dichloride [PMID 19376846]; cyclosporin A [PMID 20106945, 25596134, 27989131]; dioxygen [PMID 25596134]; lead(0) [PMID 28903495]; niclosamide [PMID 36318118]; paraquat [PMID 35430322]; pentanal [PMID 26079696]; perfluorononanoic acid [PMID 32588087].
RAB26 is affected by permethrin [PMID 37047231]; propanal [PMID 26079696]; sulforaphane [PMID 31838189]; sunitinib [PMID 31533062]; temozolomide [PMID 31758290]; testosterone [PMID 33359661]; troglitazone [PMID 19140230]; urethane [PMID 28818685]; valproic acid [PMID 23179753, 25979313, 28001369, 29154799]; zoledronic acid [PMID 25596134].